Source: MetaCyc pathway diagram

Processes:
1. L-pentahomomethionine + 2 a reduced [NADPH-hemoprotein reductase] + 2 O2 => (E)-8-(methylsulfanyl)octanal oxime + 2 an oxidized [NADPH-hemoprotein reductase] + 3 H2O + CO2
   catalysed by: CYP79F1; CYP79F2
2. (E)-8-(methylsulfanyl)octanal oxime + O2 + a reduced [NADPH-hemoprotein reductase] => an oxidized [NADPH-hemoprotein reductase] + 1-(methylsulfanyl)-8-aci-nitrooctane + H2O
3. glutathione + 1-(methylsulfanyl)-8-aci-nitrooctane => (E)-1-(glutathion-S-yl)-N-hydroxy-ω-(methylsulfanyl)octan-1-imine + H2O
4. (E)-1-(glutathion-S-yl)-N-hydroxy-ω-(methylsulfanyl)octan-1-imine + H2O => glu + (E)-1-(L-cysteinylglycin-S-yl)-N-hydroxy-ω-(methylsulfanyl)octan-1-imine
   catalysed by: AT4G30530
5. H2O + (E)-1-(L-cysteinylglycin-S-yl)-N-hydroxy-ω-(methylsulfanyl)octan-1-imine => (E)-1-(L-cystein-S-yl)-N-hydroxy-ω-(methylsulfanyl)octan-1-imine + gly
6. H2O + (E)-1-(L-cystein-S-yl)-N-hydroxy-ω-(methylsulfanyl)octan-1-imine => ammonium + (E)-N-hydroxy-8-(methylsulfanyl)octimidothioate + pyruvate
   catalysed by: AT2G20610
7. H2O + (E)-1-(L-cysteinylglycin-S-yl)-N-hydroxy-ω-(methylsulfanyl)octan-1-imine => L-seryl-glycine + (E)-N-hydroxy-8-(methylsulfanyl)octimidothioate
   catalysed by: AT2G20610
8. UDP-α-D-glucose + (E)-N-hydroxy-8-(methylsulfanyl)octimidothioate => H+ + 7-(methylsulfanyl)heptyl-desulfoglucosinolate + UDP
   catalysed by: UGT74B1
9. PAPS + 7-(methylsulfanyl)heptyl-desulfoglucosinolate => 3',5'-ADP + H+ + 7-(methylthio)heptyl-glucosinolate
   catalysed by: AtST5c; AtST5b
10. 7-(methylthio)heptyl-glucosinolate + O2 + NADPH + H+ => H2O + 7-(methylsulfinyl)heptyl-glucosinolate + NADP+
   catalysed by: glucosinolate S-oxygenase 1; glucosinolate S-oxygenase 4; glucosinolate S-oxygenase 2; glucosinolate S-oxygenase 3

Pathway name: glucosinolate biosynthesis from pentahomomethionine

Identifier: PWYQT-4474
